Organism: Pseudomonas putida (Arthrobacter siderocapsulatus)

Member: Creatinine amidohydrolase, gene crnA, UniProt P83772, EC 3.5.2.10
  creatinine + H2O = creatine [RHEA:14533] PMID:20043918, PMID:500580
  Cofactors: Zn(2+), Mn(2+)
  Regulation: Is markedly inactivated in vitro by heavy metal ions, N-bromosuccinimide, ethoxyformic anhydride, and dye-sensitized photooxidation.
  Function: Cyclic amidohydrolase that catalyzes the reversible conversion of creatinine to creatine. Is also active toward glycocyamidine, though the reaction rate is very low, but it is completely inert toward hydantoin and its derivatives.

Pathway: creatinine degradation (amine and polyamine degradation) in Pseudomonas putida (Arthrobacter siderocapsulatus).
